BioModels BIOMD0000000896: Szymanska2009 - Mathematical modeling of heat shock protein synthesis in response to temperature change

Organism: Homo sapiens
Publication: PMID 19327370
Annotated as: NCIT:C16672, NCIT:C17132, NCIT:C21065

This is a mathematical model of heat shock protein synthesis induced by an external temperature stimulus. The model consists of a system of nine nonlinear ordinary differential equations describing the temporal evolution of key variables involved in the regulation of HSP synthesis.

Compartments: compartment (size 1)

Species
- Hsp70: initial 2.73546; NCIT:C17765
- HSF: initial 0.332019; NCIT:C71446
- S: initial 3.09e-17; NCIT:C120264
- Hsp70_HSF: initial 76.4593; NCIT:C71446; NCIT:C17765
- Hsp70_S: initial 1.74782e-14; NCIT:C17765; NCIT:C120264
- HSF_3: initial 0.0535203; NCIT:C71446
- HSE: initial 18.984
- HSF_3_HSE: initial 1.01603; NCIT:C71446
- mRNA: initial 1.01603; NCIT:C17765; NCIT:C813

Reactions
1. Hsp70_Substrate_Association: Hsp70 + HSF => Hsp70_HSF
   rate = compartment * k_1 * Hsp70 * HSF
2. Hsp70_Substrate_Dissociation: Hsp70_HSF => Hsp70 + HSF
   rate = compartment * l_1 * Hsp70_HSF
3. Hsp70_S_Association: Hsp70 + S => Hsp70_S
   rate = compartment * k_2 * Hsp70 * S
4. Hsp70_S_Dissociation: Hsp70_S => Hsp70 + S
   rate = compartment * l_2 * Hsp70_S
5. Trimer_Formation: 3 HSF => HSF_3
   rate = compartment * Function_for_Trimer_Formation(k_3, HSF)
6. Trimer_Dissociation: HSF_3 + Hsp70 => 2 HSF + Hsp70_HSF
   rate = compartment * l_3 * HSF_3 * Hsp70
7. Hsp70_Synthesis (translation): mRNA => Hsp70
   rate = compartment * k_4 * mRNA
8. Hsp70_S_Substrate_Refolding: Hsp70_S => Hsp70
   rate = compartment * k_10 * Hsp70_S
   NCIT:C17568
9. Hsp70_Degradation (degradation): Hsp70 => (nothing)
   rate = compartment * l_10 * Hsp70
10. Hsp70_S_Formation: S + Hsp70_HSF => Hsp70_S + HSF
   rate = compartment * k_6 * S * Hsp70_HSF
11. Hsp70_S_Substrate_Dissociation: Hsp70_S + HSF => Hsp70_HSF + S
   rate = compartment * l_6 * Hsp70_S * HSF
12. HSF_HSE_Association (non-covalent binding): HSF_3 + HSE => HSF_3_HSE
   rate = compartment * k_7 * HSF_3 * HSE
13. HSF_HSE_Dissociation: HSF_3_HSE => HSE + HSF_3
   rate = compartment * l_7 * HSF_3_HSE
14. mRNA_Transcription (transcription): (nothing) => mRNA
   modifier: HSF_3_HSE (raises the rate)
   rate = compartment * Function_for_mRNA_Transcription(k_8, HSF_3_HSE)
15. Protein_Denaturation: (nothing) => S
   rate = compartment * Constant_flux__irreversible(F_T)
   GO:0030164

Rules and equations
- Temperature = {37 if time <= 10; otherwise 42}
- V_den = (1 - 0.4 / exp(Temperature - 37)) * 0.03 * 1.4^(Temperature - 37)
- F_T = V_den * F_T_Scale

Functions
- Constant_flux__irreversible(v) = v
- Function_for_Trimer_Formation(k_3, HSF) = k_3 * HSF^3
- Function_for_mRNA_Transcription(k_8, HSF_3_HSE) = k_8 * HSF_3_HSE

Parameters
k_1 = 0.42; l_1 = 0.005; k_2 = 0.42; l_2 = 0.005; k_3 = 0.023; l_3 = 0.00575; k_4 = 0.035; k_6 = 0.023; l_6 = 0.00036; k_10 = 0.014; l_10 = 0.013; k_8 = 0.035
k_7 = 0.035; l_7 = 0.035; F_T_Scale = 5.5